Deposition of ionising energy  leading to population decline via programmed cell death
Adverse outcome pathway 388, AOP-Wiki. Short name: DNA damage leading to population decline via programmed cell death

Abstract:
Ionising and non-ionizing radiation can induce DNA damage (strand breaks, abatic sites, oxidized bases, and DNA-proteincross-links) in cells of primary producers. Excessive DNA strand breaks can trigger programmed cell death leading to reduction in development (size and weight) and/or reproduction (number of organisms and/or leaves) to reduce the overall population.

Events in order:
1. Molecular initiating event: Deposition of Energy [molecular level]
2. Key event: Increase, DNA damage [molecular level]
3. Key event: Increase, Programmed cell death [cellular level]
4. Adverse outcome: Decrease, Reproduction [individual level]
5. Adverse outcome: Decrease, Population growth rate [population level]

Causal links:
- Deposition of Energy leads to Increase, DNA damage (adjacent, evidence high, quantitative understanding high)
- Increase, DNA damage leads to Increase, Programmed cell death (adjacent, evidence high, quantitative understanding high)
- Increase, Programmed cell death leads to Decrease, Reproduction (adjacent, evidence high, quantitative understanding high)
- Decrease, Reproduction leads to Decrease, Population growth rate (adjacent, evidence high, quantitative understanding high)

Prototypical stressors: Ionizing Radiation; Ultraviolet B radiation; Gamma radiation

Taxa (evidence): Lemna minor (high)
Life stages: All life stages, Adult, reproductively mature (high)
Sex: Unspecific (high), Hermaphrodite (low)

Evidence for chemical initiation (Deposition of Energy):
It is well documented that ionizing radiation( (eg. X-rays, gamma, photons, alpha, beta, neutrons, heavy ions) leads to energy deposition on the atoms and molecules of the substrate. Many studies, have demonstrated that the type of radiation and distance from source has an impact on the pattern of energy deposition (Alloni, et al. 2014). High linear energy transfer (LET) radiation has been associated with higher-energy deposits (Liamsuwan et al., 2014) that are more densely-packed and cause more complex effects within the particle track (Hada and Georgakilas, 2008; Okayasu, 2012ab; Lorat et al., 2015; Nikitaki et al., 2016) in comparison to low LET radiation. Parameters such as mean lineal energy, dose mean lineal energy, frequency mean specific energy and dose mean specific energy can impact track structure of the traversed energy into a medium (Friedland et al., 2017). The detection of energy deposition by ionizing radiation can be demonstrated with the use of fluorescent nuclear track detectors (FNTDs). FNTDs used in conjunction with fluorescent microscopy, are able to visualize radiation tracks produced by ionizing radiation (Niklas et al., 2013; Kodaira et al., 2015; Sawakuchi and Akselrod, 2016). In addition, these FNTD chips can quantify the LET of primary and secondary radiation tracks up to 0.47 keV/um (Sawakuchi and Akselrod, 2016). This co-visualization of the radiation tracks and the cell markers enable the mapping of the radiation trajectory to specific cellular compartments, and the identification of accrued damage (Niklas et al., 2013; Kodaira et al., 2015). There are no known chemical initiators or prototypes that can mimic the MIE.

Regulatory relevance (Decrease, Population growth rate):
Maintenance of sustainable fish and wildlife populations (i.e., adequate to ensure long-term delivery of valued ecosystem services) is a widely accepted regulatory goal upon which risk assessments and risk management decisions are based.

Overall assessment:
The evidence for the MIE, KE and AO were considered Moderate to High for all Key Events and Key Event Relationships. The overall assessment of the AOP were considered Moderate.

Domain of applicability:
Taxonomic: all primary producers
Life stage: all stages
Sex: both genders (dioecious plants) and not relevant (hermaphrodites)
Stressors: Ionizing radiation, Ultraviolet B radiation (UVB)

Essentiality of the key events:
The essentiality of all key events was considered as Moderate to High. Essentiality evaluations were mainly based on specifically designed studies demonstrating the expected effect pattern predicted by the AOP to occur after exposure to Cobalt-60 external radiation (ionising radiation) and Ultraviolet B radiation (UVB) .

Weight of evidence:
Biological Plausibility:
Empirical Evidence:
Overall confidence in the AOP:

Quantitative considerations:
Quantitative data were generated in studies with Lemna minor and the freshwater algae Chlamydomonas reinhardtii exposed to external gamma radiation from a Cobalt-60 source (ionizing radiation) and artificial UVB (non-ionizing radiation). The quantitative understanding of the AOP was therefore considered to be Moderate for these species.

References:
Xie, L., Solhaug, K. A., Song, Y., Brede, D. A., Lind, O. C., Salbu, B., & Tollefsen, K. E. (2019). Modes of action and adverse effects of gamma radiation in an aquatic macrophyte Lemna minor. Science of the Total Environment, 680, 23-34.
Xie, L., Solhaug, K. A., Song, Y., Johnsen, B., Olsen, J. E., & Tollefsen, K. E. (2020). Effects of artificial ultraviolet B radiation on the macrophyte Lemna minor: a conceptual study for toxicity pathway characterization. Planta, 252(5), 1-18.